LGMN (Homo sapiens): relations recorded in PhosphoSitePlus

LGMN has its phosphorylation controlled by SRPK2 [PMID 28826672].